EC 3.2.1.35: hyaluronoglucosaminidase (BRENDA) (part 6 of 10)
Reaction: hyaluronic acid hexasaccharide + H2O = hyaluronic acid disaccharide + hyaluronic acid tetrasaccharide

Source tissue:
- both splice variants of gene mgea5 are ubiquitously expressed in various tissues; Homo sapiens [Comtesse 2001]
- during virus maturation in the host cell, the enzyme is located at the cell surface by a GPI-anchor; jaagsiekte sheep retrovirus [Vigdorovich 2005]
- level and pattern of Hyal1 expression in different tissues; Sus scrofa [Gatphayak 2005]
- level and pattern of Hyal2 expression in different tissues; Sus scrofa [Gatphayak 2005]
- level and pattern of Hyal3 expression in different tissues; Sus scrofa [Gatphayak 2005]
- tissue distribution; Homo sapiens [Lokeshwar 2002]
- astrocytoma cell (primary pilocytic); Homo sapiens [Comtesse 2001]
- bladder; Sus scrofa [Gatphayak 2005]
- bladder (high expression); Sus scrofa [Gatphayak 2005]
- bladder (tissue and cells); Homo sapiens [Lokeshwar 2002]
- bladder carcinoma cell; Homo sapiens [Lokeshwar 2002]
- bladder tumour cell (G1 tumour tissue); Homo sapiens [Lokeshwar 2002]
- bladder tumour cell (G2 and G3 tumour tissues, and invasive tumour cells); Homo sapiens [Lokeshwar 2002]
- blood plasma; Homo sapiens [Sharma 2009]
- blood platelet (contains only HYAL2 but not HYAL1); Homo sapiens, Mus musculus [de la Motte 2009]
- blood platelet (the enzyme translocates to the surface upon activation to function in extracellular matrix degradation); Homo sapiens [Albeiroti 2015]
- brain; Homo sapiens, Mus musculus [Comtesse 2001, Rahmanian 2002]
- breast (HPH-20); Homo sapiens [Stern 2006]
- breast cancer cell; Homo sapiens [Wang 2009]
- bronchial epithelial cell (Hyal-like activity is present in the apical and basolateral secretions from HBE cells where Hyals 1, 2, and 3 are expressed); Homo sapiens [Monzon 2008]
- bronchoalveolar lavage (increased expression and activity is observed in tracheal sections and in bronchoalveolar lavage (BAL) obtained from subjects with asthma when compared with normal lung donors and healthy volunteers); Homo sapiens [Monzon 2008]
- capillary; Mus musculus [Rahmanian 2002]
- cell culture; Streptococcus dysgalactiae, Homo sapiens [Sting 1990, Meyer 1952]
- cell culture (derived from carcinoma cell lines); Homo sapiens [Maingonnat 1998]
- colon; Homo sapiens [Comtesse 2001]
- commercial preparation; Bos taurus [Ikegami-Kawai 2002, Takahashi 2003, Nakatani 2002, Maksimenko 2003, Ling 2003, Maksimenko 2001, Lenormand 2010]
- commercial preparation (from testis); Bos taurus [Salmen 2005]
- commercial preparation (testicular); Bos taurus [Stern 2006]
- commercial preparation (testicular enzyme); Bos taurus [Okorukwu 2003]
- culture condition:collagen-grown cell; Mus musculus [Rahmanian 2002]
- culture supernatant; Apis mellifera, Talaromyces purpureogenus [Reitinger 2008, Bakke 2011]
- embryo; Mus musculus [Kaneiwa 2012]
- endothelial cell (cell line derived from newborn H-2kb tsA58 transgenic mice); Mus musculus [Rahmanian 2002]
- endothelium (cells form tubular structures after stimulation by angiogenic factors, e.g. the enzyme and the basic fibroblast growth factor bFGF, treatment leads to cell survival and prevents from apoptosis, respectively); Mus musculus [Rahmanian 2002]
- epididymal fluid; Sus scrofa [Cibulkova 2007]
- epididymis (HPH-20); Homo sapiens [Stern 2006]
- epididymis (Hyal3 is expressed in epididymal tissue/fluid, from where it is acquired by caudal mouse sperm in vitro); Mus musculus [Reese 2010]
- epithelial cancer cell; Homo sapiens [Christopoulos 2006]
- gall bladder; Homo sapiens [Comtesse 2001]
- gubernaculum testis; Sus scrofa [Gatphayak 2005]
- gubernaculum testis (high expression); Sus scrofa [Gatphayak 2005]
- HBL-100 cell; Homo sapiens [Wang 2009]
- heart; Homo sapiens, Sus scrofa [Comtesse 2001, Gatphayak 2005]
- heart (high expression); Sus scrofa [Gatphayak 2005]
- heart (low expression); Sus scrofa [Gatphayak 2005]
- hepatopancreas; Nephrops norvegicus [Krishnapillai 1999]
- HT-1080 cell; Homo sapiens [Berdiaki 2009]
- HT-1376 cell; Homo sapiens [Lokeshwar 2006]
- kidney; Xenopus laevis, Homo sapiens, Sus scrofa [Reitinger 2001, Lokeshwar 2002, Gatphayak 2005]
- kidney (high expression); Sus scrofa [Gatphayak 2005]
- kidney (isoform HYAL 4 has little expression in the renal papilla); Rattus norvegicus [Ruegheimer 2009]
- kidney (isoforms HYAL 1 is highly expressed in the renal papilla); Rattus norvegicus [Ruegheimer 2009]
- kidney (isoforms HYAL 2 is highly expressed in the renal papilla); Rattus norvegicus [Ruegheimer 2009]
- kidney (isoforms HYAL 3 is highly expressed in the renal papilla); Rattus norvegicus [Ruegheimer 2009]
- kidney (low expression); Sus scrofa [Gatphayak 2005]
- laryngeal cancer cell; Homo sapiens [Christopoulos 2006]
- laryngeal cartilage; Homo sapiens [Christopoulos 2006]
- liver; Homo sapiens, Sus scrofa [Comtesse 2001, Gatphayak 2005]
- liver (high expression); Sus scrofa [Gatphayak 2005]
- lung; Homo sapiens, Sus scrofa, Rattus norvegicus [Comtesse 2001, Gatphayak 2005, Ormiston 2010]
- lung (high expression); Sus scrofa [Gatphayak 2005]
- lung carcinoma cell; Homo sapiens [Comtesse 2001]
- MCF-7 cell; Homo sapiens [Wang 2009]
- MDA-MB-231 cell; Homo sapiens [Wang 2009]
- MDA-MB-231 cell (high expression); Homo sapiens [Andre 2011]
- MDA-MB-435 cell; Homo sapiens [Wang 2009]
- MDA-MB-435S cell; Homo sapiens [Wang 2009]
- MDA-MB-453 cell; Homo sapiens [Wang 2009]
- megakaryocyte (contains only HYAL2 but not HYAL1); Homo sapiens, Mus musculus [de la Motte 2009]
- meningioma cell; Homo sapiens [Comtesse 2001]
- nematocyst; Chrysaora quinquecirrha [Long-Rowe 1994]
- ovarian serous carcinoma cell; Homo sapiens [Nykopp 2009]
- ovary; Homo sapiens [Nykopp 2009]
- ovary (HPH-20); Homo sapiens [Stern 2006]
- placenta; Homo sapiens [Comtesse 2001, Kaneiwa 2012]
- prostate; Homo sapiens [Lokeshwar 2002]
- prostate cancer cell; Homo sapiens [Lokeshwar 2002, de Sa 2009]
- prostate carcinoma cell; Homo sapiens [Lokeshwar 2002]
- Rat-1/BB16 cell; Rattus norvegicus [Duterme 2009]
- salivary gland; Culex quinquefasciatus, Phlebotomus papatasi, Eusimulium latipes, Chrysops viduatus, Simulium ornatum [Volfova 2008]
- semen; Homo sapiens, Bos taurus [Meyer 1952, Park 2018]
- semen (soluble and acrosome-bound isoforms); Mus musculus, Capra hircus, Bubalus sp. [Thaler 1995, Anand 1977]
- seminal plasma; Sus scrofa [Cibulkova 2007]
- seminal vesicle; Sus scrofa [Cibulkova 2007]
- serum; Homo sapiens, Oryctolagus cuniculus [Afify 1993, Takahashi 2003, Reitinger 2009, Sunitha 2013]
- serum (from mice grafted with human-tumour-derived, enzyme secreting H460M or SA87 cells, and mice grafted with enzyme non-secreting CB 193 cells); Mus musculus [Maingonnat 2003]
- SK-BR-3 cell; Homo sapiens [Wang 2009]
- skeletal muscle; Homo sapiens [Comtesse 2001, Kaneiwa 2012]
- skin; Sus scrofa, Bos taurus [Meyer 1952]
- sperm; Macaca sp., Mus musculus [Li 2002, Kimura 2009]
- sperm (Hyal3 is expressed in epididymal tissue/fluid, from where it is acquired by caudal mouse sperm in vitro); Mus musculus [Reese 2010]
- spermatid (HPH-20); Homo sapiens [Stern 2006]
- spermatozoon; Homo sapiens, Rattus norvegicus, Bos taurus [Stern 2006, Srivastav 2010, Park 2018]
- spinal column; Synanceia horrida [Poh 1992]
- spleen; Sus scrofa [Gatphayak 2005]
- spleen (high expression); Sus scrofa [Gatphayak 2005]
- stomach; Homo sapiens [Comtesse 2001]
- synovia; Homo sapiens, Bos taurus [Meyer 1952]
- T-47D cell; Homo sapiens [Wang 2009]
- telson; Chersonesometrus fulvipes [Ramanaiah 1990]
- testicle; Bos taurus, Mus musculus, Ovis aries [Ikegami-Kawai 2002, Takahashi 2003, Nakatani 2002, Maksimenko 2003, Maksimenko 2001, Okorukwu 2003, Matalon 2006, Spickenreither 2006, Kobayashi 2006, Asteriou 2006, Deschrevel 2008a, Tarannum 2012]
- testis; Bos taurus, Ovis aries aries, Ovis aries, Mus musculus, Homo sapiens, Bos grunniens [Takagaki 1994, Morton 1973, Weissmann 1955, Meyer 1952, Asteriou 2001, Ling 2003, Chowpongpang 2004, Stern 2006, Kobayashi 2006, Zhang 2008, Chen 2008, Kaessler 2008, Bralley 2008, Deschrevel 2008b, Volfova 2008, Kim 2009, Barla 2009, Murata 2010, Belem-Goncalves 2010, Iwanaga 2010, Lenormand 2009, Kakizaki 2011, Kaessler 2011, Kakizaki 2010, Lenormand 2010]
- testis; further papers [Olgen 2010, Liu 2013, Myose 2012, Sunitha 2013, Kaneiwa 2012, Li 2014, Jin 2014, Karasova 2013, Fayad 2019, Xin 2018]
- testis (HPH-20); Homo sapiens [Stern 2006]
- testis (commercial preparation); Bos taurus [Salmen 2005]
- testis (high expression in adult male testis); Sus scrofa [Gatphayak 2005]
- testis (high expression in adult male testis, low expression in young male testis); Sus scrofa [Gatphayak 2005]
- thyroid gland; Sus scrofa [Gatphayak 2005]
- thyroid gland (low expression); Sus scrofa [Gatphayak 2005]
- tracheobronchial epithelial cell; Homo sapiens [Monzon 2008]
- TX3868 cell (glioblastoma cell line); Homo sapiens [Comtesse 2001]
- umbilical cord; Homo sapiens, Sus scrofa [Meyer 1952]
- urinary bladder cancer cell; Homo sapiens [Lokeshwar 2006, Colombo 2010]
- urine; Homo sapiens, Rattus norvegicus [Toida 1999, Ruegheimer 2009]
- uterus (HPH-20); Homo sapiens [Stern 2006]
- venom; Agkistrodon contortrix contortrix, Bothrops asper, Protobothrops flavoviridis, Crotalus atrox, Daboia russelii, Gloydius blomhoffii, Naja naja, Echis carinatus, Naja melanoleuca, Naja kaouthia, Naja sputatrix, Vipera elegans, Echis pyramidum leakeyi, Echis carinatus sochureki, Protobothrops elegans, Apis mellifera, Synanceia horrida, Palamneus gravimanus, Loxosceles intermedia, Hippasa partita, Synanceia verrucosa, Crotalus durissus terrificus, Tityus serrulatus, Bothrops atrox, Bungarus caeruleus, Naja atra, Deinagkistrodon acutus, Trimeresurus stejnegeri, Gloydius brevicaudus [Kudo 2001, Girish 2002, Markovic-Housley 2000, Girish 2005a, Girish 2005b, Girish 2004, Stern 2006, Ng 2005, Salmen 2005, Morey 2006, Reitinger 2008, da Silveira 2007, Nagaraju 2007, Madokoro 2011, Bordon 2012, Sunitha 2013, Tarannum 2012, Ferrer 2013, Horta 2014, Vivas-Ruiz 2019, Bhavya 2016, Liu 2015]
- venom (contains a high molecular weight isoform); Protobothrops mucrosquamatus [Girish 2002]
- venom gland; Apis mellifera [Reitinger 2008]
- venom gland (precursor); Synanceia horrida [Ng 2005]
- vitreous humor; Homo sapiens, Sus scrofa, Bos taurus, Ovis aries aries [Schwartz 1996, Meyer 1952]
- whole body; Ctenocephalides felis, Culicoides kibunensis [Volfova 2008]
- ZR-75 cell; Homo sapiens [Wang 2009]
- ZR-75-30 cell; Homo sapiens [Wang 2009]

References:
[Toida 1999] Toida, T.; Ogita, Y.; Suzuki, A.; Toyoda, H.; Imanari, T. Inhibition of hyaluronidase by fully O-sulfonated glycosaminoglycans (1999), Arch. Biochem. Biophys., 370, 176-182.
[Krishnapillai 1999] Krishnapillai, A.M.; Taylor, K.D.A.; Morris, A.E.J.; Quantick, P.C. Characterisation of Norway lobster (Nephrops norvegicus) hyaluronidase and comparison with sheep and bovine testicular hyaluronidase (1999), Food Chem., 65, 515-521.
[Maingonnat 1998] Maingonnat, C.; Victor, R.; Bertrand, P.; Courel, M.N.; Maunoury, R.; Delpech, B. Activation and inhibition of human cancer cell hyaluronidase by proteins (1998), Anal. Biochem., 268, 30-34.
[Schwartz 1996] Schwartz, D.M.; Shuster, S.; Jumper, M.D.; Chang, A.; Stern, R. Human vitreous hyaluronidase: isolation and characterization (1996), Curr. Eye Res., 15, 1156-1162.
[Thaler 1995] Thaler, C.D.; Cardullo, R.A. Biochemical characterization of a glycosylphosphatidyl-inositol-linked hyaluronidase on mouse sperm (1995), Biochemistry, 34, 7788-7795.
[Long-Rowe 1994] Long-Rowe, K.O.; Burnett, J.W. Characteristics of hyaluronidase and hemolytic activity in fishing tentacle nematocyst venom of Chrysaora quinquecirrha (1994), Toxicon, 32, 165-174.
[Takagaki 1994] Takagaki, K.; Nakamura, T.; Izumi, J.; Saitoh, H.; Endo, M. Characterization of hydrolysis and transglycosylation by testicular-hyaluronidase using ion-spray mass spectrometry (1994), Biochemistry, 33, 6503-6507.
[Afify 1993] Afify, A.M.; Stern, M.; Guntenhöner, M.; Stern, R. Purification and characterization of human serum hyaluronidase (1993), Arch. Biochem. Biophys., 305, 434-441.
[Poh 1992] Poh, C.H.; Yuen, R.; Chung, M.C.M.; Khoo, H.E. Purification and partial characterization of hyaluronidase from stonefish (Synanceja horrida) venom (1992), Comp. Biochem. Physiol. B, 101, 159-163.
[Sting 1990] Sting, R.; Schaufuss, P.; Blobel, H. Isolation and characterization of hyaluronidases from Streptococcus dysgalactiae, S. zooepidemicus and S. equi (1990), Zentralbl. Bakteriol., 272, 276-282.
[Ramanaiah 1990] Ramanaiah, M.; Parthasarathy, P.R.; Venkaiah, B. Isolation end characterization of hyaluronidase from scorpion (Heterometrus fulvipes) venom (1990), Biochem. Int., 20, 301-310.
[Anand 1977] Anand, S.R.; Kaur, S.P.; Chaudhry, P.S. Distribution of beta-N-acetylglucosaminidase, hyaluronoglucosaminidase and acrosin in buffalo and goat spermatozao (1977), Hoppe-Seyler's Z. Physiol. Chem., 358, 685-688.
[Morton 1973] Morton, D.B. Purification and properties of ovine testicular hyaluronidase (1973), Biochem. Soc. Trans., 1, 385.
[Weissmann 1955] Weissmann, B. The transglycosylative action of testicular hyaluronidase (1955), J. Biol. Chem., 216, 783-794.
[Meyer 1952] Meyer, K.; Rapport, M.M. Hyaluronidases (1952), Adv. Enzymol. Relat. Subj. Biochem., 13, 199-236.
[Asteriou 2001] Asteriou, T.; Deschrevel, B.; Delpech, B.; Bertrand, P.; Bultelle, F.; Merai, C.; Vincent, J.C. An improved assay for the N-Acetyl-D-glucosamine reducing ends of polysaccharides in the presence of proteins (2001), Anal. Biochem., 293, 53-59.
[Ikegami-Kawai 2002] Ikegami-Kawai, M.; Takahashi, T. Microanalysis of hyaluronan oligosaccharides by polyacrylamide gel electrophoresis and its application to assay of hyaluronidase activity (2002), Anal. Biochem., 311, 157-165.
[Takahashi 2003] Takahashi, T.; Ikegami-Kawai, M.; Okuda, R.; Suzuki, K. A fluorometric Morgan-Elson method for hyaluronidase activity (2003), Anal. Biochem., 322, 257-263.
[Kudo 2001] Kudo, K.; Tu, A.T. Characterization of hyaluronidase isolated from Agkistrodon contortrix contortrix (Southern Copperhead) venom (2001), Arch. Biochem. Biophys., 386, 154-162.
[Comtesse 2001] Comtesse, N.; Maldener, E.; Meese, E. Identification of a nuclear variant of MGEA5, a cytoplasmic hyaluronidase and a beta-N-acetylglucosaminidase (2001), Biochem. Biophys. Res. Commun., 283, 634-640.
[Nakatani 2002] Nakatani, H. Monte Carlo simulation of hyaluronidase reaction involving hydrolysis, transglycosylation and condensation (2002), Biochem. J., 365, 701-705.
[Maksimenko 2003] Maksimenko, A.V.; Schechilina, Y.V.; Tischenko, E.G. Role of glycosaminoglycan microenvironment of hyaluronidase in regulation of its endoglycosidase activity (2003), Biochemistry (Moscow), 68, 1055-1062.
[Ling 2003] Ling, S.K.; Tanaka, T.; Kouno, I. Effects of iridoids on lipoxygenase and hyaluronidase activities and their activation by beta-glucosidase in the presence of amino acids (2003), Biol. Pharm. Bull., 26, 352-356.
[Maingonnat 2003] Maingonnat, C.; Courel, M.N.; Bertrand, P.; Vincent, J.C.; Sesboue, R.; Delpech, B. Hyaluronidase in sera of tumour-bearing nude mice (2003), Biomarkers, 8, 333-338.
[Maksimenko 2001] Maksimenko, A.V.; Petrova, M.L.; Tischenko, E.G.; Schechilina, Y.V. Chemical modification of hyaluronidase regulates its inhibition by heparin (2001), Eur. J. Pharm. Biopharm., 51, 33-38.
[Reitinger 2001] Reitinger, S.; Müllegger, J.; Lepperdinger, G. Xenopus kidney hyaluronidase-1 (XKH1), a novel type of membrane-bound hyaluronidase, solely degrades hyaluronan at neutral pH (2001), FEBS Lett., 505, 213-216.
[Rahmanian 2002] Rahmanian, M.; Heldin, P. Testicular hyaluronidase induces tubular structures of endothelial cells grown in three-dimensional collagen gel through a CD44-mediated mechanism (2002), Int. J. Cancer, 97, 601-607.
[Li 2002] Li, M.W; Yudin, A.I.; Robertson, K.R.; Cherr, G.N.; Overstreet, J.W. Importance of glycosylation and disulfide bonds in hyaluronidase activity of macaque sperm surface PH-20 (2002), J. Androl., 23, 211-219.
[Lokeshwar 2002] Lokeshwar, V.B.; Schroeder, G.L.; Carey, R.I.; Soloway, M.S.; Iida, N. Regulation of hyaluronidase activity by alternative mRNA splicing (2002), J. Biol. Chem., 277, 33654-33663.
[Okorukwu 2003] Okorukwu, O.; Vercruysse, K.P. Effects of ascorbic acid and analogs on the activity of testicular hyaluronidase and hyaluronan lyase on hyaluronan (2003), J. Enzyme Inhib. Med. Chem., 18, 377-382.
[Girish 2002] Girish, K.S.; Jagadeesha, D.K.; Rajeev, K.B.; Kemparaju, K. Snake venom hyaluronidase: an evidence for isoforms and extracellular matrix degradation (2002), Mol. Cell. Biochem., 240, 105-110.
[Markovic-Housley 2000] Markovic-Housley, Z.; Miglierini, G.; Soldatova, L.; Rizkallah, P.J.; Muller, U.; Schirmer, T. Crystal structure of hyaluronidase, a major allergen of bee venom (2000), Structure, 8, 1025-1035.
[Girish 2005a] Girish, K.S.; Kemparaju, K. A low molecular weight isoform of hyaluronidase: purification from Indian cobra (Naja naja) venom and partial characterization (2005), Biochemistry (Moscow), 70, 708-712.
[Girish 2005b] Girish, K.S.; Kemparaju, K. Inhibition of Naja naja venom hyaluronidase by plant-derived bioactive components and polysaccharides (2005), Biochemistry (Moscow), 70, 948-952.
[Girish 2004] Girish, K.S.; Shashidharamurthy, R.; Nagaraju, S.; Gowda, T.V.; Kemparaju, K. Isolation and characterization of hyaluronidase a "spreading factor" from Indian cobra (Naja naja) venom (2004), Biochimie, 86, 193-202.
[Chowpongpang 2004] Chowpongpang, S.; Shin, H.S.; Kim, E.K. Cloning and characterization of the bovine testicular PH-20 hyaluronidase core domain (2004), Biotechnol. Lett., 26, 1247-1252.
[Stern 2006] Stern, R.; Jedrzejas, M.J. Hyaluronidases: their genomics, structures, and mechanisms of action (2006), Chem. Rev., 106, 818-839.
[Gatphayak 2005] Gatphayak, K.; Knorr, C.; Beck, J.; Brenig, B. Molecular characterization of porcine hyaluronidase genes 1, 2, and 3 clustered on SSC13q21 (2005), Cytogenet. Genome Res., 109, 535.
[Ng 2005] Ng, H.C.; Ranganathan, S.; Chua, K.L.; Khoo, H.E. Cloning and molecular characterization of the first aquatic hyaluronidase, SFHYA1, from the venom of stonefish (Synanceja horrida) (2005), Gene, 346, 71-81.
[Vigdorovich 2005] Vigdorovich, V.; Strong, R.K.; Miller, A.D.; J. Virol. 79, 79-86 (2005) Expression and characterization of a soluble, active form of the jaagsiekte sheep retrovirus receptor, Hyal2
[Salmen 2005] Salmen, S.; Hoechstetter, J.; Kaesbauer, C.; Paper, D.H.; Bernhardt, G.; Buschauer, A. Sulphated oligosaccharides as inhibitors of hyaluronidases from bovine testis, bee venom and Streptococcus agalactiae (2005), Planta Med., 71, 727-732.
[Morey 2006] Morey, S.S.; Kiran, K.M.; Gadag, J.R. Purification and properties of hyaluronidase from Palamneus gravimanus (Indian black scorpion) venom (2006), Toxicon, 47, 188-195.
[Matalon 2006] Matalon, R.; Surendran, S.; Campbell, G.A.; Michals-Matalon, K.; Tyring, S.K.; Grady, J.; Cheng, S.; Kaye, E. Hyaluronidase increases the biodistribution of acid alpha-1,4 glucosidase in the muscle of Pompe disease mice: an approach to enhance the efficacy of enzyme replacement therapy (2006), Biochem. Biophys. Res. Commun., 350, 783-787.
[Christopoulos 2006] Christopoulos, T.A.; Papageorgakopoulou, N.; Theocharis, D.A.; Mastronikolis, N.S.; Papadas, T.A.; Vynios, D.H. Hyaluronidase and CD44 hyaluronan receptor expression in squamous cell laryngeal carcinoma (2006), Biochim. Biophys. Acta, 1760, 1039-1045.
[Spickenreither 2006] Spickenreither, M.; Braun, S.; Bernhardt, G.; Dove, S.; Buschauer, A. Novel 6-O-acylated vitamin C derivatives as hyaluronidase inhibitors with selectivity for bacterial lyases (2006), Bioorg. Med. Chem. Lett., 16, 5313-5316.
[Lokeshwar 2006] Lokeshwar, V.B.; Estrella, V.; Lopez, L.; Kramer, M.; Gomez, P.; Soloway, M.S.; Lokeshwar, B.L. HYAL1-v1, an alternatively spliced variant of HYAL1 hyaluronidase: a negative regulator of bladder cancer (2006), Cancer Res., 66, 11219-11227.
[Kobayashi 2006] Kobayashi, S.; Ohmae, M.; Ochiai, H.; Fujikawa, S. A hyaluronidase supercatalyst for the enzymatic polymerization to synthesize glycosaminoglycans (2006), Chemistry, 12, 5962-5971.
[Asteriou 2006] Asteriou, T.; Vincent, J.; Tranchepain, F.; Deschrevel, B. Inhibition of hyaluronan hydrolysis catalyzed by hyaluronidase at high substrate concentration and low ionic strength (2006), Matrix Biol., 25, 166-174.
[Deschrevel 2008a] Deschrevel, B.; Lenormand, H.; Tranchepain, F.; Levasseur, N.; Asteriou, T.; Vincent, J.C. Hyaluronidase activity is modulated by complexing with various polyelectrolytes including hyaluronan (2008), Matrix Biol., 27, 242-253.
[Reitinger 2008] Reitinger, S.; Boroviak, T.; Laschober, G.T.; Fehrer, C.; Muellegger, J.; Lindner, H.; Lepperdinger, G. High-yield recombinant expression of the extremophile enzyme, bee hyaluronidase in Pichia pastoris (2008), Protein Expr. Purif., 57, 226-233.
[Cibulkova 2007] Cibulkova, E.; Manaskova, P.; Jonakova, V.; Ticha, M. Preliminary characterization of multiple hyaluronidase forms in boar reproductive tract (2007), Theriogenology, 68, 1047-1054.
[da Silveira 2007] da Silveira, R.B.; Chaim, O.M.; Mangili, O.C.; Gremski, W.; Dietrich, C.P.; Nader, H.B.; Veiga, S.S. Hyaluronidases in Loxosceles intermedia (Brown spider) venom are endo-beta-N-acetyl-D-hexosaminidases hydrolases (2007), Toxicon, 49, 758-768.
[Nagaraju 2007] Nagaraju, S.; Devaraja, S.; Kemparaju, K. Purification and properties of hyaluronidase from Hippasa partita (funnel web spider) venom gland extract (2007), Toxicon, 50, 383-393.
[Monzon 2008] Monzon, M.E.; Manzanares, D.; Schmid, N.; Casalino-Matsuda, S.M.; Forteza, R.M. Hyaluronidase expression and activity is regulated by pro-inflammatory cytokines in human airway epithelial cells (2008), Am. J. Respir. Cell Mol. Biol., 39, 289-295.
[Zhang 2008] Zhang, L.S.; Mummert, M.E. Development of a fluorescent substrate to measure hyaluronidase activity (2008), Anal. Biochem., 379, 80-85.
[Chen 2008] Chen, F.; Kakizaki, I.; Yamaguchi, M.; Kojima, K.; Takagaki, K.; Endo, M. Novel products in hyaluronan digested by bovine testicular hyaluronidase (2008), Glycoconj. J., 26, 559-566.
[Sharma 2009] Sharma, R.; Mahadeswaraswamy, Y.H.; Harish Kumar, K.; Devaraja, S.; Kemparaju, K.; Vishwanath, B.S.; Girish, K.S. Effect of anticoagulants on the plasma hyaluronidase activities (2009), J. Clin. Lab. Anal., 23, 29-33.
[Kaessler 2008] Kaessler, A.; Nourrisson, M.R.; Duflos, M.; Jose, J. Indole carboxamides inhibit bovine testes hyaluronidase at pH 7.0 and indole acetamides activate the enzyme at pH 3.5 by different mechanisms (2008), J. Enzyme Inhib. Med. Chem., 23, 719-727.
[Bralley 2008] Bralley, E.; Greenspan, P.; Hargrove, J.L.; Hartle, D.K. Inhibition of hyaluronidase activity by select sorghum brans (2008), J. Med. Food, 11, 307-312.
[Deschrevel 2008b] Deschrevel, B.; Tranchepain, F.; Vincent, J.C. Chain-length dependence of the kinetics of the hyaluronan hydrolysis catalyzed by bovine testicular hyaluronidase (2008), Matrix Biol., 27, 475-486.
[Volfova 2008] Volfova, V.; Hostomska, J.; Cerny, M.; Votypka, J.; Volf, P. Hyaluronidase of bloodsucking insects and its enhancing effect on leishmania infection in mice (2008), PLoS Negl. Trop. Dis., 2, e294.
[de la Motte 2009] de la Motte, C.; Nigro, J.; Vasanji, A.; Rho, H.; Kessler, S.; Bandyopadhyay, S.; Danese, S.; Fiocchi, C.; Stern, R. Platelet-derived hyaluronidase 2 cleaves hyaluronan into fragments that trigger monocyte-mediated production of proinflammatory cytokines (2009), Am. J. Pathol., 174, 2254-2264.
[Ormiston 2010] Ormiston, M.L.; Slaughter, G.R.; Deng, Y.; Stewart, D.J.; Courtman, D.W. The enzymatic degradation of hyaluronan is associated with disease progression in experimental pulmonary hypertension (2010), Am. J. Physiol. Lung Cell Mol. Physiol., 298, L148-L157.
[Kim 2009] Kim, J.W.; Kim, J.H.; Chung, S.J.; Chung, B.H. An operationally simple colorimetric assay of hyaluronidase activity using cationic gold nanoparticles (2009), Analyst, 134, 1291-1293.
[Berdiaki 2009] Berdiaki, A.; Nikitovic, D.; Tsatsakis, A.; Katonis, P.; Karamanos, N.K.; Tzanakakis, G.N. bFGF induces changes in hyaluronan synthase and hyaluronidase isoform expression and modulates the migration capacity of fibrosarcoma cells (2009), Biochim. Biophys. Acta, 1790, 1258-1265.
[Kimura 2009] Kimura, M.; Kim, E.; Kang, W.; Yamashita, M.; Saigo, M.; Yamazaki, T.; Nakanishi, T.; Kashiwabara, S.; Baba, T. Functional roles of mouse sperm hyaluronidases, HYAL5 and SPAM1, in fertilization (2009), Biol. Reprod., 81, 939-947.
[Barla 2009] Barla, F.; Higashijima, H.; Funai, S.; Sugimoto, K.; Harada, N.; Yamaji, R.; Fujita, T.; Nakano, Y.; Inui, H. Inhibitive effects of alkyl gallates on hyaluronidase and collagenase (2009), Biosci. Biotechnol. Biochem., 73, 2335-2337.
[Nykopp 2009] Nykopp, T.; Rilla, K.; Sironen, R.; Tammi, M.; Tammi, R.; Hämäläinen, K.; Heikkinen, A.; Komulainen, M.; Kosma, V.; Anttila, M. Expression of hyaluronan synthases (HAS1-3) and hyaluronidases (HYAL1-2) in serous ovarian carcinomas: Inverse correlation between HYAL1 and hyaluronan content (2009), BMC Cancer, 9, 143.
[Murata 2010] Murata, T.; Watahiki, M.; Tanaka, Y.; Miyase, T.; Yoshizaki, F. Hyaluronidase inhibitors from Takuran, Lycopus lucidus (2010), Chem. Pharm. Bull., 58, 394-397.
[Wang 2009] Wang, X.Y.; Tan, J.X.; Vasse, M.; Delpech, B.; Ren, G.S. Comparison of hyaluronidase expression, invasiveness and tubule formation promotion in ER (-) and ER (+) breast cancer cell lines in vitro (2009), Chin. Med. Sci., 122, 1300-1304.
[Belem-Goncalves 2010] Belem-Goncalves, S.; Matar, G.; Tsan, P.; Lafont, D.; Boullanger, P.; Salim, V.M.; Alves, T.L.; Lancelin, J.M.; Besson, F. Hyaluronidase binds differently DPPC, DPPS or GlcNAc-bearing glycolipid biomimetic monolayers (2010), Colloids Surf. B Biointerfaces, 75, 466-471.
[Colombo 2010] Colombo, R. Editorial Comment on: HYAL-1 hyaluronidase: A potential prognostic indicator for progression to muscle invasion and recurrence in bladder cancer (2010), Eur. Urol., 57, 93-94.
[Reitinger 2009] Reitinger, S.; Muellegger, J.; Greiderer, B.; Nielsen, J.E.; Lepperdinger, G. Designed human serum hyaluronidase 1 variant, HYAL1DeltaL, exhibits activity up to pH 5.9 (2009), J. Biol. Chem., 284, 19173-19177.
[Duterme 2009] Duterme, C.; Mertens-Strijthagen, J.; Tammi, M.; Flamion, B. Two novel functions of hyaluronidase-2 (Hyal2) are formation of the glycocalyx and control of CD44-ERM interactions (2009), J. Biol. Chem., 284, 33495-33508.
[Iwanaga 2010] Iwanaga, A.; Kusano, G.; Warashina, T.; Miyase, T. Hyaluronidase inhibitors from "Cimicifugae Rhizoma" (a mixture of the rhizomes of Cimicifuga dahurica and C. heracleifolia) (2010), J. Nat. Prod., 73, 573-578.
[Lenormand 2009] Lenormand, H.; Tranchepain, F.; Deschrevel, B.; Vincent, J.C. The hyaluronan-protein complexes at low ionic strength: how the hyaluronidase activity is controlled by the bovine serum albumin (2009), Matrix Biol., 28, 365-372.
[Ruegheimer 2009] Ruegheimer, L.; Olerud, J.; Johnsson, C.; Takahashi, T.; Shimizu, K.; Hansell, P. Hyaluronan synthases and hyaluronidases in the kidney during changes in hydration status (2009), Matrix Biol., 28, 390-395.
[Srivastav 2010] Srivastav, A.; Chandra, A.; Singh, M.; Jamal, F.; Rastogi, P.; Rajendran, S.M.; Bansode, F.W.; Lakshmi, V. Inhibition of hyaluronidase activity of human and rat spermatozoa in vitro and antispermatogenic activity in rats in vivo by Terminalia chebula, a flavonoid rich plant (2010), Reprod. Toxicol., 29, 214-224.
[de Sa 2009] de Sa, V.; Canavez, F.; Silva, I.; Srougi, M.; Leite, K. Isoforms of hyaluronidases can be a predictor of a prostate cancer of good prognosis (2009), Urol. Oncol., 27, 377-381.
[Kakizaki 2011] Kakizaki, I.; Nukatsuka, I.; Takagaki, K.; Majima, M.; Iwafune, M.; Suto, S.; Endo, M. Effects of divalent cations on bovine testicular hyaluronidase catalyzed transglycosylation of chondroitin sulfates (2011), Biochem. Biophys. Res. Commun., 406, 239-244.
[Andre 2011] Andre, B.; Duterme, C.; Van Moer, K.; Mertens-Strijthagen, J.; Jadot, M.; Flamion, B. Hyal2 is a glycosylphosphatidylinositol-anchored, lipid raft-associated hyaluronidase (2011), Biochem. Biophys. Res. Commun., 411, 175-179.
[Kaessler 2011] Kaessler, A.; Olgen, S.; Jose, J. Autodisplay of catalytically active human hyaluronidase hPH-20 and testing of enzyme inhibitors (2011), Eur. J. Pharm. Sci., 42, 138-147.
[Kakizaki 2010] Kakizaki, I.; Ibori, N.; Kojima, K.; Yamaguchi, M.; Endo, M. Mechanism for the hydrolysis of hyaluronan oligosaccharides by bovine testicular hyaluronidase (2010), FEBS J., 277, 1776-1786.
[Bakke 2011] Bakke, M.; Kamei, J.; Obata, A. Identification, characterization, and molecular cloning of a novel hyaluronidase, a member of glycosyl hydrolase family 16, from Penicillium spp. (2011), FEBS Lett., 585, 115-120.
[Lenormand 2010] Lenormand, H.; Deschrevel, B.; Vincent, J. pH effects on the hyaluronan hydrolysis catalysed by hyaluronidase in the presence of proteins: Part I. Dual aspect of the pH-dependence (2010), Matrix Biol., 29, 330-337.
[Reese 2010] Reese, K.L.; Aravindan, R.G.; Griffiths, G.S.; Shao, M.; Wang, Y.; Galileo, D.S.; Atmuri, V.; Triggs-Raine, B.L.; Martin-Deleon, P.A. Acidic hyaluronidase activity is present in mouse sperm and is reduced in the absence of SPAM1: evidence for a role for hyaluronidase 3 in mouse and human sperm (2010), Mol. Reprod. Dev., 77, 759-772.
[Madokoro 2011] Madokoro, M.; Ueda, A.; Kiriake, A.; Shiomi, K. Properties and cDNA cloning of a hyaluronidase from the stonefish Synanceia verrucosa venom (2011), Toxicon, 58, 285-292.
[Olgen 2010] Olgen, S.; Kaessler, A.; Kilic-Kurt, Z.; Jose, J. Investigation of aminomethyl indole derivatives as hyaluronidase inhibitors (2010), Z. Naturforsch. C, 65, 445-450.
[Liu 2013] Liu, M.; Yin, H.; Dong, J.; Xiao, L.; Liu, G.; Qian, Z.; Miao, J. Inhibition and interaction with hyaluronidase by compounds from hop (Humulus lupulus L) flowers (2013), Asian J. Chem., 25, 10262-10266.
[Bordon 2012] Bordon, K.C.; Perino, M.G.; Giglio, J.R.; Arantes, E.C. Isolation, enzymatic characterization and antiedematogenic activity of the first reported rattlesnake hyaluronidase from Crotalus durissus terrificus venom (2012), Biochimie, 94, 2740-2748.
[Myose 2012] Myose, M.; Warashina, T.; Miyase, T. Triterpene saponins with hyaluronidase inhibitory activity from the seeds of Camellia sinensis (2012), Chem. Pharm. Bull., 60, 612-623.
[Sunitha 2013] Sunitha, K.; Suresh, P.; Santhosh, M.S.; Hemshekhar, M.; Thushara, R.M.; Marathe, G.K.; Thirunavukkarasu, C.; Kemparaju, K.; Kumar, M.S.; Girish, K.S. Inhibition of hyaluronidase by N-acetyl cysteine and glutathione: role of thiol group in hyaluronan protection (2013), Int. J. Biol. Macromol., 55, 39-46.
[Kaneiwa 2012] Kaneiwa, T.; Miyazaki, A.; Kogawa, R.; Mizumoto, S.; Sugahara, K.; Yamada, S. Identification of amino acid residues required for the substrate specificity of human and mouse chondroitin sulfate hydrolase (conventional hyaluronidase-4) (2012), J. Biol. Chem., 287, 42119-42128.
[Li 2014] Li, R.; Yu, Q.; Han, L.; Rong, L.; Yang, M.; An, M. Isolation and enzymatic characterization of the first reported hyaluronidase from Yak (Bos grunniens) testis (2014), Korean J. Chem. Engin., 31, 2027-2034.
[Tarannum 2012] Tarannum, S.; Mohamed, R.; Vishwanath, B. Inhibition of testicular and Vipera russelli snake venom hyaluronidase activity by Butea monosperma (Lam) Kuntze stem bark (2012), Nat. Prod. Res., 26, 1708-1711.
[Ferrer 2013] Ferrer, V.P.; de Mari, T.L.; Gremski, L.H.; Trevisan Silva, D.; da Silveira, R.B.; Gremski, W.; Chaim, O.M.; Senff-Ribeiro, A.; Nader, H.B.; Veiga, S.S. A novel hyaluronidase from brown spider (Loxosceles intermedia) venom (Dietrich's Hyaluronidase): from cloning to functional characterization (2013), PLoS Negl. Trop. Dis., 7, e2206.
[Horta 2014] Horta, C.C.; Magalhaes, B.d.e..F.; Oliveira-Mendes, B.B.; do Carmo, A.O.; Duarte, C.G.; Felicori, L.F.; Machado-de-Avila, R.A.; Chavez-Olortegui, C.; Kalapothakis, E. Molecular, immunological, and biological characterization of Tityus serrulatus venom hyaluronidase: new insights into its role in envenomation (2014), PLoS Negl. Trop. Dis., 8, e2693.
[Jin 2014] Jin, P.; Kang, Z.; Zhang, N.; Du, G.; Chen, J. High-yield novel leech hyaluronidase to expedite the preparation of specific hyaluronan oligomers (2014), Sci. Rep., 4, 4471.
[Karasova 2013] Karasova, J.Z.; Pavlik, M.; Chladek, J.; Jun, D.; Kuca, K. Hyaluronidase: its effects on HI-6 dichloride and dimethanesulphonate pharmacokinetic profile in pigs (2013), Toxicol. Lett., 220, 167-171.
[Vivas-Ruiz 2019] Vivas-Ruiz, D.E.; Gonzalez-Kozlova, E.E.; Delgadillo, J.; Palermo, P.M.; Sandoval, G.A.; Lazo, F.; Rodriguez, E.; Chavez-Olortegui, C.; Yarleque, A.; Sanchez, E.F. Biochemical and molecular characterization of the hyaluronidase from Bothrops atrox Peruvian snake venom (2019), Biochimie, 162, 33-45 .
[Albeiroti 2015] Albeiroti, S.; Ayasoufi, K.; Hill, D.; Shen, B.; De La Motte, C. Platelet hyaluronidase-2 An enzyme that translocates to the surface upon activation to function in extracellular matrix degradation (2015), Blood, 125, 1460-1469 .
[Fayad 2019] Fayad, S.; Ayela, B.; Chat, C.; Morin, P.; Lopin-Bon, C.; Nehme, R. Effect of modified di- and trisaccharides on hyaluronidase activity assessed by capillary electrophoresis-based enzymatic assay (2019), Carbohydr. Res., 475, 56-64 .
[Xin 2018] Xin, Y.; Hao, M.; Fan, G.; Zhang, Y.; Zheng, M.; Zhang, L. Affinity adsorption of bovine hyaluronidase with ligands targeting to active site (2018), J. Chromatogr. B Analyt. Technol. Biomed. Life Sci., 1092, 422-431 .
[Bhavya 2016] Bhavya, J.; Vineetha, M.; Sundaram, P.; Veena, S.; Dhananjaya, B.; More, S. Low-molecular weight hyaluronidase from the venom of Bungarus caeruleus (Indian common krait) snake isolation and partial characterization (2016), J. Liq. Chromatogr. Relat. Technol., 39, 203-208 .
[Park 2018] Park, C.; Kim, Y.H.; Lee, S.R.; Park, S.; Jung, Y.; Lee, Y.; Kim, J.S.; Eom, T.; Kim, J.S.; Lee, D.M.; Song, B.S.; Sim, B.W.; Kim, S.U.; Chang, K.T.; Kim, E. Characterization of recombinant bovine sperm hyaluronidase and identification of an important Asn-X-Ser/Thr motif for its activity (2018), J. Microbiol. Biotechnol., 28, 1547-1553 .
[Liu 2015] Liu, Y.; Staerk, D.; Nielsen, M.N.; Nyberg, N.; Jaeger, A.K. High-resolution hyaluronidase inhibition profiling combined with HPLC-HRMS-SPE-NMR for identification of anti-necrosis constituents in Chinese plants used to treat snakebite (2015), Phytochemistry, 119, 62-69 .